Curated chemical-gene interactions, Comparative Toxicogenomics Database
Organism: Homo sapiens

Interactions in context:
- the compound inhibits the reaction [cyclohexyl methylphosphonofluoridate results in decreased activity of ACHE protein] (PMID 26210933)
- the compound inhibits the reaction [Paraoxon results in decreased activity of ACHE protein] (PMID 26210933)
- the compound inhibits the reaction [tabun results in decreased activity of ACHE protein] (PMID 19761810, 26210933)

Effects on cell and tissue processes:
- the compound affects cellular metabolic process, in Neurons, Cell Line, Tumor (PMID 31794810)

Compound: 1-(4-hydroxyiminomethylpyridinium)-3-(carbamoylpyridinium) propane dibromide (MeSH C481758)
